Glycolysis / Gluconeogenesis in Geobacter sulfurreducens PCA
Subsystem of Published model iJS747, a genome-scale metabolic model of Geobacter sulfurreducens PCA. It holds 17 reactions and 26 genes.
The model file names no subsystems; reactions are grouped by the subsystem or pathway that their identifiers have in BiGG, VMH, KEGG or MetaCyc, so a group may be only a fragment of its pathway.

reaction | equation | compartment | EC | gene rule | PMID
part of glycine-cleavage complex | dhlpro + nad => h + lpro + nadh | cytoplasm | 1.8.1.4 | GSU2588 or GSU2446 | -
hexokinase (D-glucose:ATP) | atp + glc-D => adp + g6p + h | cytoplasm | 2.7.1.1, 2.7.1.2 | GSU1702 | -
glucose-6-phosphate isomerase | g6p <=> f6p | cytoplasm | 5.3.1.9 | GSU1311 | -
phosphofructokinase | atp + f6p => adp + fdp + h | cytoplasm | 2.7.1.11 | GSU1703 or GSU2068 | -
fructose-bisphosphate aldolase | fdp <=> dhap + g3p | cytoplasm | 4.1.2.13 | GSU1245 | -
triose-phosphate isomerase | dhap <=> g3p | cytoplasm | 5.3.1.1 | GSU1628 | -
glyceraldehyde-3-phosphate dehydrogenase (NAD) | g3p + nad + pi <=> 13dpg + h + nadh | cytoplasm | 1.2.1.12, 1.2.1.59 | GSU1629 | -
phosphoglycerate kinase | 13dpg + adp <=> 3pg + atp | cytoplasm | 2.7.2.3 | GSU1628 | -
phosphoglycerate mutase | 3pg <=> 2pg | cytoplasm | 5.4.2.1, 5.4.2.11, 5.4.2.12 | GSU1612 or GSU3207 or GSU1818 | -
enolase | 2pg <=> h2o + pep | cytoplasm | 4.2.1.11 | GSU2286 | -
pyruvate kinase | adp + h + pep => atp + pyr | cytoplasm | 2.7.1.40 | GSU3331 | -
pyruvate dehydrogenase | coa + nad + pyr => accoa + co2 + nadh | cytoplasm | 1.2.1, 1.2.1.51, 1.2.4.1 | (GSU2655 and GSU2654) or GSU2656 or GSU2588 or (GSU2443 and GSU2436) or GSU2435 or GSU2446 | -
phosphoenolpyruvate synthase | atp + h2o + pyr => amp + 2 h + pep + pi | cytoplasm | 2.7.9.2 | GSU0803 | -
fructose-bisphosphatase | fdp + h2o => f6p + pi | cytoplasm | 3.1.3.11 | GSU1651 | -
glycogen phosphorylase | glycogen + pi => g1p | cytoplasm | - | GSU2066 or GSU0371 | -
glucose-1-phosphate adenylyltransferase | atp + g1p + h => adpglc + ppi | cytoplasm | 2.7.7.27 | - | -
glycogen synthase (ADPGlc) | adpglc => adp + glycogen + h | cytoplasm | 2.4.1.21 | GSU3257 or GSU1023 | -